SBML model, repository systemsomicslab/MSLipidMapper: Metabolism of lipids (part 4 of 11)

Organism: Schizosaccharomyces pombe 972h-
Annotated as: Reactome R-SPO-556833, GO:0006629

This event has been computationally inferred from an event that has been demonstrated in another species.The inference is based on the homology mapping from PANTHER. Briefly, reactions for which all involved PhysicalEntities (in input, output and catalyst) have a mapped orthologue/paralogue (for complexes at least 75% of components must have a mapping) are inferred to the other species. High level events are also inferred for these events to allow for easier navigation.More details and caveats of the event inference in Reactome. For details on PANTHER see also: http://www.pantherdb.org/about.jsp

- DDHD1,2 [cytosol] [cytosol]: symbol species_11077267; Reactome R-SPO-6786649; UniProt P87109; UniProt Q7LKZ6; Reactome R-HSA-6786649. Derived from a Reactome Complex. Here is Reactomes nested structure for this complex: (2xP87109, 2xQ7LKZ6). Reactome uses a nested structure for complexes, which cannot be fully represented in SBML Level 3 Version 1 core This complex/polymer has been computationally inferred (based on PANTHER) from a complex/polymer involved in an event that has been demonstrated in another species.
- AA [cytosol] [cytosol]: symbol species_29768; Reactome R-ALL-29768. Derived from a Reactome SimpleEntity. This is a small compound
- H2O [lysosomal lumen] [lysosomal lumen]: symbol species_1605715; Reactome R-ALL-1605715. Derived from a Reactome SimpleEntity. This is a small compound
- AdoMet [cytosol] [cytosol]: symbol species_71284; Reactome R-ALL-71284. Derived from a Reactome SimpleEntity. This is a small compound
- acyl-CoA [cytosol] [cytosol]: symbol species_1500578; Reactome R-ALL-1500578. Derived from a Reactome SimpleEntity. This is a small compound
- PI(3,4,5)P3 [plasma membrane] [plasma membrane]: symbol species_179838; Reactome R-ALL-179838. Derived from a Reactome SimpleEntity. This is a small compound
- tdec2-CoA [mitochondrial matrix] [mitochondrial matrix]: symbol species_77343; Reactome R-ALL-77343. Derived from a Reactome SimpleEntity. This is a small compound
- 2-acyl LPG [endoplasmic reticulum membrane] [endoplasmic reticulum membrane]: symbol species_1498730; Reactome R-ALL-1498730. Derived from a Reactome SimpleEntity. This is a small compound
- Ac-CoA [mitochondrial matrix] [mitochondrial matrix]: symbol species_113559; Reactome R-ALL-113559. Derived from a Reactome SimpleEntity. This is a small compound
- Homologues of INPP5F [early endosome membrane] [early endosome membrane]: symbol species_11080622; Reactome R-SPO-8849952-3; UniProt O60162; UniProt O14127; Reactome R-HSA-8849952. Derived from a Reactome DefinedSet. This is a list of alternative entities, any of which can perform the given function
- ChoP [lysosomal lumen] [lysosomal lumen]: symbol species_1605750; Reactome R-ALL-1605750. Derived from a Reactome SimpleEntity. This is a small compound
- 1-acyl LPS [endoplasmic reticulum membrane] [endoplasmic reticulum membrane]: symbol species_1498724; Reactome R-ALL-1498724. Derived from a Reactome SimpleEntity. This is a small compound
- 4,4DMCHtOL [nuclear envelope] [nuclear envelope]: symbol species_194681; Reactome R-ALL-194681. Derived from a Reactome SimpleEntity. This is a small compound
- 7dhDESOL [endoplasmic reticulum membrane] [endoplasmic reticulum membrane]: symbol species_195655; Reactome R-ALL-195655. Derived from a Reactome SimpleEntity. This is a small compound
- ADP [mitochondrial intermembrane space] [mitochondrial intermembrane space]: symbol species_5696026; Reactome R-ALL-5696026. Derived from a Reactome SimpleEntity. This is a small compound
- Acyl-CoA [endoplasmic reticulum lumen] [endoplasmic reticulum lumen]: symbol species_192172; Reactome R-ALL-192172. Derived from a Reactome SimpleEntity. This is a small compound
- LBR [nuclear envelope] [nuclear envelope]: symbol species_11065777; UniProt Q09195 erg24; Reactome R-SPO-194637; Reactome R-HSA-194637. Derived from a Reactome EntityWithAccessionedSequence. This is a protein
- MCFA-CoA, LCFA-CoA [cytosol] [cytosol]: symbol species_5690044; Reactome R-ALL-5690044. Derived from a Reactome DefinedSet. This is a list of alternative entities, any of which can perform the given function
- 2AG [cytosol] [cytosol]: symbol species_6800352; Reactome R-ALL-6800352. Derived from a Reactome SimpleEntity. This is a small compound
- ale1 [endoplasmic reticulum membrane] [endoplasmic reticulum membrane]: symbol species_11070595; UniProt O42916 ale1; Reactome R-SPO-1498778; Reactome R-HSA-1498778. Derived from a Reactome EntityWithAccessionedSequence. This is a protein
- ACSL3,4 [endoplasmic reticulum membrane] [endoplasmic reticulum membrane]: symbol species_11069390; Reactome R-SPO-2901793; UniProt O60135 lcf1; UniProt Q9P7D7 lcf2; Reactome R-HSA-2901793. Derived from a Reactome CandidateSet. A list of entities, one or more of which might perform the given function
- PIP4K2 dimers [nucleoplasm] [nucleoplasm]: symbol species_11080376; Reactome R-SPO-6811466; UniProt O13853 its3; Reactome R-HSA-6811466. Derived from a Reactome CandidateSet. A list of entities, one or more of which might perform the given function
- PGF2a [cytosol] [cytosol]: symbol species_879535; Reactome R-ALL-879535. Derived from a Reactome SimpleEntity. This is a small compound
- Ac-CoA [cytosol] [cytosol]: symbol species_76183; Reactome R-ALL-76183. Derived from a Reactome SimpleEntity. This is a small compound
- 4a-me-5a-cholest-8-en-3-one [endoplasmic reticulum membrane] [endoplasmic reticulum membrane]: symbol species_9945802; Reactome R-ALL-9945802. Derived from a Reactome SimpleEntity. This is a small compound
- NH3 [mitochondrial matrix] [mitochondrial matrix]: symbol species_5693978; Reactome R-ALL-5693978. Derived from a Reactome SimpleEntity. This is a small compound
- LCFA(-) [mitochondrial inner membrane] [mitochondrial inner membrane]: symbol species_1524085; Reactome R-ALL-1524085. Derived from a Reactome SimpleEntity. This is a small compound
- FADH2 [mitochondrial matrix] [mitochondrial matrix]: symbol species_31649; Reactome R-ALL-31649. Derived from a Reactome SimpleEntity. This is a small compound
- CHdOL [endoplasmic reticulum membrane] [endoplasmic reticulum membrane]: symbol species_195691; Reactome R-ALL-195691. Derived from a Reactome SimpleEntity. This is a small compound
- HSD17B1 dimer [cytosol] [cytosol]: symbol species_11069531; Reactome R-SPO-804966; UniProt O74628; Reactome R-HSA-804966. Derived from a Reactome Complex. Here is Reactomes nested structure for this complex: (2xO74628). Reactome uses a nested structure for complexes, which cannot be fully represented in SBML Level 3 Version 1 core This complex/polymer has been computationally inferred (based on PANTHER) from a complex/polymer involved in an event that has been demonstrated in another species.
- Alcohol [extracellular region] [extracellular region]: symbol species_8878776; Reactome R-ALL-8878776. Derived from a Reactome SimpleEntity. This is a small compound
- ADP [cytosol] [cytosol]: symbol species_29370; Reactome R-ALL-29370. Derived from a Reactome SimpleEntity. This is a small compound
- 4S(5)-epoxy-17(S)-HDHA [cytosol] [cytosol]: symbol species_9024781; Reactome R-ALL-9024781. Derived from a Reactome SimpleEntity. This is a small compound
- CO2 [cytosol] [cytosol]: symbol species_113528; Reactome R-ALL-113528. Derived from a Reactome SimpleEntity. This is a small compound
- atR-PALM [cytosol] [cytosol]: symbol species_2534407; Reactome R-ALL-2534407. Derived from a Reactome SimpleEntity. This is a small compound
- Malonyl-CoA [mitochondrial matrix] [mitochondrial matrix]: symbol species_977314; Reactome R-ALL-977314. Derived from a Reactome SimpleEntity. This is a small compound
- LTD4 [extracellular region] [extracellular region]: symbol species_266074; Reactome R-ALL-266074. Derived from a Reactome SimpleEntity. This is a small compound
- DHAP [cytosol] [cytosol]: symbol species_75970; Reactome R-ALL-75970. Derived from a Reactome SimpleEntity. This is a small compound
- Homologues of AKR1D1 [cytosol] [cytosol]: symbol species_11065689; Reactome R-SPO-191975-4; UniProt O42888; UniProt Q10494; UniProt O13848; Reactome R-HSA-191975. Derived from a Reactome DefinedSet. This is a list of alternative entities, any of which can perform the given function
- TECR,TECRL [endoplasmic reticulum membrane] [endoplasmic reticulum membrane]: symbol species_11069383; Reactome R-SPO-4127425; UniProt O94511; Reactome R-HSA-4127425. Derived from a Reactome CandidateSet. A list of entities, one or more of which might perform the given function
- PI(3,5)P2 [early endosome membrane] [early endosome membrane]: symbol species_1806205; Reactome R-ALL-1806205. Derived from a Reactome SimpleEntity. This is a small compound
- Homologues of SPHK2 [cytosol] [cytosol]: symbol species_11084012; Reactome R-SPO-428236-3; UniProt O94624 tim54; UniProt O14159 lcb4; Reactome R-HSA-428236. Derived from a Reactome DefinedSet. This is a list of alternative entities, any of which can perform the given function
- E1 [mitochondrial matrix] [mitochondrial matrix]: symbol species_5696848; Reactome R-ALL-5696848. Derived from a Reactome SimpleEntity. This is a small compound
- Homologues of PITPNM3 [cytosol] [cytosol]: symbol species_11081170; Reactome R-SPO-5216217-3; UniProt P87109; UniProt Q7LKZ6; Reactome R-HSA-5216217; Reactome R-HSA-8869240. Derived from a Reactome DefinedSet. This is a list of alternative entities, any of which can perform the given function
- SCD dimer [endoplasmic reticulum membrane] [endoplasmic reticulum membrane]: symbol species_11076168; Reactome R-SPO-8854942; UniProt O94523; Reactome R-HSA-8854942. Derived from a Reactome Complex. Here is Reactomes nested structure for this complex: (2xO94523). Reactome uses a nested structure for complexes, which cannot be fully represented in SBML Level 3 Version 1 core This complex/polymer has been computationally inferred (based on PANTHER) from a complex/polymer involved in an event that has been demonstrated in another species.
- ALPI:2Ca2+:Mg2+ dimer [plasma membrane] [plasma membrane]: symbol species_11081747; Reactome R-SPO-8878786; UniProt O60109; Reactome R-HSA-8878786. Derived from a Reactome Complex. Here is Reactomes nested structure for this complex: (29108, 2x29105, 2xO60109). Reactome uses a nested structure for complexes, which cannot be fully represented in SBML Level 3 Version 1 core This complex/polymer has been computationally inferred (based on PANTHER) from a complex/polymer involved in an event that has been demonstrated in another species.
- ptn1 [Golgi membrane] [Golgi membrane]: symbol species_11071329; UniProt O94526 ptn1; Reactome R-SPO-1806160; Reactome R-HSA-1806160; Reactome R-HSA-3968346. Derived from a Reactome EntityWithAccessionedSequence. This is a protein
- 5beta-cholestan-7alpha,12alpha,27-triol-3-one [cytosol] [cytosol]: symbol species_193829; Reactome R-ALL-193829. Derived from a Reactome SimpleEntity. This is a small compound
- fit1 [endoplasmic reticulum membrane] [endoplasmic reticulum membrane]: symbol species_11080890; UniProt Q9HGM4 fit1; Reactome R-SPO-8857678; Reactome R-HSA-8857678. Derived from a Reactome EntityWithAccessionedSequence. This is a protein
- FAD [mitochondrial matrix] [mitochondrial matrix]: symbol species_113596; Reactome R-ALL-113596. Derived from a Reactome SimpleEntity. This is a small compound
- ChoP [plasma membrane] [plasma membrane]: symbol species_1610735; Reactome R-ALL-1610735. Derived from a Reactome SimpleEntity. This is a small compound
- MVK dimer [cytosol] [cytosol]: symbol species_11065591; Reactome R-SPO-191285; UniProt Q09780 erg12; Reactome R-HSA-191285. Derived from a Reactome Complex. Here is Reactomes nested structure for this complex: (2xQ09780). Reactome uses a nested structure for complexes, which cannot be fully represented in SBML Level 3 Version 1 core This complex/polymer has been computationally inferred (based on PANTHER) from a complex/polymer involved in an event that has been demonstrated in another species.
- PIP4K2/5K1 [cytosol] [cytosol]: symbol species_11071303; Reactome R-SPO-1806163; UniProt O13853 its3; Reactome R-HSA-1806163. Derived from a Reactome DefinedSet. This is a list of alternative entities, any of which can perform the given function
- 5beta-cholesten-7alpha, 12alpha-diol-3-one [cytosol] [cytosol]: symbol species_192064; Reactome R-ALL-192064. Derived from a Reactome SimpleEntity. This is a small compound
- ACA-CoA [mitochondrial matrix] [mitochondrial matrix]: symbol species_73871; Reactome R-ALL-73871. Derived from a Reactome SimpleEntity. This is a small compound
- NADPH [mitochondrial matrix] [mitochondrial matrix]: symbol species_113600; Reactome R-ALL-113600. Derived from a Reactome SimpleEntity. This is a small compound
- 4CHOL7aOLONE [endoplasmic reticulum membrane] [endoplasmic reticulum membrane]: symbol species_192136; Reactome R-ALL-192136. Derived from a Reactome SimpleEntity. This is a small compound
- OSBP [cytosol] [cytosol]: symbol species_11081153; UniProt O14340; Reactome R-SPO-429725; Reactome R-HSA-429725. Derived from a Reactome EntityWithAccessionedSequence. This is a protein
- erg25 [endoplasmic reticulum membrane] [endoplasmic reticulum membrane]: symbol species_11065759; UniProt Q9UUH4 erg25; Reactome R-SPO-194648; Reactome R-HSA-194648. Derived from a Reactome EntityWithAccessionedSequence. This is a protein
- 16S,17S-epoxy-DHA [cytosol] [cytosol]: symbol species_9024873; Reactome R-ALL-9024873. Derived from a Reactome SimpleEntity. This is a small compound
- PXLP-K278-ETNPPL tetramer [mitochondrial matrix] [mitochondrial matrix]: symbol species_11076637; Reactome R-SPO-5696413; UniProt Q9US34; Reactome R-HSA-5696413. Derived from a Reactome Complex. Here is Reactomes nested structure for this complex: (4xQ9US34). Reactome uses a nested structure for complexes, which cannot be fully represented in SBML Level 3 Version 1 core This complex/polymer has been computationally inferred (based on PANTHER) from a complex/polymer involved in an event that has been demonstrated in another species.
- DBI, (ACBD7) [endoplasmic reticulum lumen] [endoplasmic reticulum lumen]: symbol species_11080579; Reactome R-SPO-8848239; UniProt Q9Y7Z3; Reactome R-HSA-8848239. Derived from a Reactome CandidateSet. A list of entities, one or more of which might perform the given function
- PNPLA6 [endoplasmic reticulum membrane] [endoplasmic reticulum membrane]: symbol species_11080416; UniProt Q9USJ4 nte1; Reactome R-SPO-1498821; Reactome R-HSA-1498821. Derived from a Reactome EntityWithAccessionedSequence. This is a protein
- E1 [cytosol] [cytosol]: symbol species_193066; Reactome R-ALL-193066. Derived from a Reactome SimpleEntity. This is a small compound
- C18-S1P [extracellular region] [extracellular region]: symbol species_419305; Reactome R-ALL-419305. Derived from a Reactome SimpleEntity. This is a small compound
- Glycerol [cytosol] [cytosol]: symbol species_76116; Reactome R-ALL-76116. Derived from a Reactome SimpleEntity. This is a small compound
- MYS-LPA [mitochondrial matrix] [mitochondrial matrix]: symbol species_8878649; Reactome R-ALL-8878649. Derived from a Reactome SimpleEntity. This is a small compound
- PSQPP [cytosol] [cytosol]: symbol species_191265; Reactome R-ALL-191265. Derived from a Reactome SimpleEntity. This is a small compound
- CL [endoplasmic reticulum membrane] [endoplasmic reticulum membrane]: symbol species_1524081; Reactome R-ALL-1524081. Derived from a Reactome SimpleEntity. This is a small compound
- CYP51A1 [endoplasmic reticulum membrane] [endoplasmic reticulum membrane]: symbol species_11065785; UniProt Q09736 erg11; Reactome R-SPO-194721; Reactome R-HSA-194721. Derived from a Reactome EntityWithAccessionedSequence. This is a protein
- 11epi-PGF2a [cytosol] [cytosol]: symbol species_2142710; Reactome R-ALL-2142710. Derived from a Reactome SimpleEntity. This is a small compound
- 3S2HPhy-CoA [peroxisomal matrix] [peroxisomal matrix]: symbol species_389594; Reactome R-ALL-389594. Derived from a Reactome SimpleEntity. This is a small compound
- DMAPP [cytosol] [cytosol]: symbol species_191324; Reactome R-ALL-191324. Derived from a Reactome SimpleEntity. This is a small compound
- DEC-CoA [mitochondrial matrix] [mitochondrial matrix]: symbol species_77308; Reactome R-ALL-77308. Derived from a Reactome SimpleEntity. This is a small compound
- PI4P [plasma membrane] [plasma membrane]: symbol species_392417; Reactome R-ALL-392417. Derived from a Reactome SimpleEntity. This is a small compound
- CoA-SH [mitochondrial matrix] [mitochondrial matrix]: symbol species_29374; Reactome R-ALL-29374. Derived from a Reactome SimpleEntity. This is a small compound
- PI4KA/2A/2B [cytosol] [cytosol]: symbol species_11071318; Reactome R-SPO-1806171; UniProt Q9UT42 lsb6; UniProt Q9USR3 stt4; Reactome R-HSA-1806171. Derived from a Reactome DefinedSet. This is a list of alternative entities, any of which can perform the given function
- MTM1:MTMR12 [cytosol] [cytosol]: symbol species_11080067; Reactome R-SPO-6809679; UniProt O13819; Reactome R-HSA-6809679. Derived from a Reactome Complex. Here is Reactomes nested structure for this complex: (2xO13819). Reactome uses a nested structure for complexes, which cannot be fully represented in SBML Level 3 Version 1 core This complex/polymer has been computationally inferred (based on PANTHER) from a complex/polymer involved in an event that has been demonstrated in another species.
- 2,3-TE-CoA [cytosol] [cytosol]: symbol species_5676634; Reactome R-ALL-5676634. Derived from a Reactome SimpleEntity. This is a small compound
- ACP6 [mitochondrial matrix] [mitochondrial matrix]: symbol species_11081740; UniProt Q9USS6; Reactome R-SPO-8878644; Reactome R-HSA-8878644. Derived from a Reactome EntityWithAccessionedSequence. This is a protein
- dga1 [endoplasmic reticulum membrane] [endoplasmic reticulum membrane]: symbol species_11080588; UniProt O74850 dga1; Reactome R-SPO-8848588; Reactome R-HSA-8848588. Derived from a Reactome EntityWithAccessionedSequence. This is a protein
- PPi [mitochondrial matrix] [mitochondrial matrix]: symbol species_159450; Reactome R-ALL-159450. Derived from a Reactome SimpleEntity. This is a small compound
- TAG [endoplasmic reticulum membrane] [endoplasmic reticulum membrane]: symbol species_1500594; Reactome R-ALL-1500594. Derived from a Reactome SimpleEntity. This is a small compound
- PI [late endosome membrane] [late endosome membrane]: symbol species_1806195; Reactome R-ALL-1806195. Derived from a Reactome SimpleEntity. This is a small compound
- its3 [cytosol] [cytosol]: symbol species_11071139; UniProt O13853 its3; Reactome R-SPO-1806260; Reactome R-HSA-1806260; Reactome R-HSA-1806157; Reactome R-HSA-1806245. Derived from a Reactome EntityWithAccessionedSequence. This is a protein
- DLCL [endoplasmic reticulum membrane] [endoplasmic reticulum membrane]: symbol species_1524080; Reactome R-ALL-1524080. Derived from a Reactome SimpleEntity. This is a small compound
- 4CHOL7a,27DONE [endoplasmic reticulum membrane] [endoplasmic reticulum membrane]: symbol species_193835; Reactome R-ALL-193835. Derived from a Reactome SimpleEntity. This is a small compound
- PA [mitochondrial outer membrane] [mitochondrial outer membrane]: symbol species_1500590; Reactome R-ALL-1500590. Derived from a Reactome SimpleEntity. This is a small compound
- 1-acyl LPA [cytosol] [cytosol]: symbol species_1500604; Reactome R-ALL-1500604. Derived from a Reactome SimpleEntity. This is a small compound
- PA [mitochondrial inner membrane] [mitochondrial inner membrane]: symbol species_1524101; Reactome R-ALL-1524101. Derived from a Reactome SimpleEntity. This is a small compound
- PA [endoplasmic reticulum membrane] [endoplasmic reticulum membrane]: symbol species_426755; Reactome R-ALL-426755. Derived from a Reactome SimpleEntity. This is a small compound
- 4,4-diMe-8,14-cholestadien-3b-ol [endoplasmic reticulum membrane] [endoplasmic reticulum membrane]: symbol species_9946142; Reactome R-ALL-9946142. Derived from a Reactome SimpleEntity. This is a small compound
- L-Glu [extracellular region] [extracellular region]: symbol species_210382; Reactome R-ALL-210382. Derived from a Reactome SimpleEntity. This is a small compound
- ACA-CoA [cytosol] [cytosol]: symbol species_191293; Reactome R-ALL-191293. Derived from a Reactome SimpleEntity. This is a small compound
- 4,4-diMe-5-cholest-8-en-3-ol [endoplasmic reticulum membrane] [endoplasmic reticulum membrane]: symbol species_9946141; Reactome R-ALL-9946141. Derived from a Reactome SimpleEntity. This is a small compound
- 2-acyl LPC [endoplasmic reticulum membrane] [endoplasmic reticulum membrane]: symbol species_975614; Reactome R-ALL-975614. Derived from a Reactome SimpleEntity. This is a small compound
- VLC3HA-CoA [cytosol] [cytosol]: symbol species_5676631; Reactome R-ALL-5676631. Derived from a Reactome SimpleEntity. This is a small compound
- PS [endoplasmic reticulum membrane] [endoplasmic reticulum membrane]: symbol species_1500646; Reactome R-ALL-1500646. Derived from a Reactome SimpleEntity. This is a small compound
- MTMR12 [cytosol] [cytosol]: symbol species_11080065; UniProt O13819; Reactome R-SPO-6809657; Reactome R-HSA-6809657. Derived from a Reactome EntityWithAccessionedSequence. This is a protein
- FACoA [cytosol] [cytosol]: symbol species_75967; Reactome R-ALL-75967. Derived from a Reactome SimpleEntity. This is a small compound
- SBF1 [endoplasmic reticulum membrane] [endoplasmic reticulum membrane]: symbol species_11080079; UniProt O13819; Reactome R-SPO-6809747; Reactome R-HSA-6809747. Derived from a Reactome EntityWithAccessionedSequence. This is a protein
- CHOL [cytosol] [cytosol]: symbol species_176478; Reactome R-ALL-176478. Derived from a Reactome SimpleEntity. This is a small compound
- SCD5 dimer [endoplasmic reticulum membrane] [endoplasmic reticulum membrane]: symbol species_11080511; Reactome R-SPO-8847584; UniProt O94523; Reactome R-HSA-8847584. Derived from a Reactome Complex. Here is Reactomes nested structure for this complex: (2xO94523). Reactome uses a nested structure for complexes, which cannot be fully represented in SBML Level 3 Version 1 core This complex/polymer has been computationally inferred (based on PANTHER) from a complex/polymer involved in an event that has been demonstrated in another species.
- PCho [cytosol] [cytosol]: symbol species_1524071; Reactome R-ALL-1524071. Derived from a Reactome SimpleEntity. This is a small compound
- MLCL [endoplasmic reticulum membrane] [endoplasmic reticulum membrane]: symbol species_1524069; Reactome R-ALL-1524069. Derived from a Reactome SimpleEntity. This is a small compound

Reactions
1. ARSC hydrolyzes steroid sulfates: steroid sulfate [endoplasmic reticulum lumen] [endoplasmic reticulum lumen] + H2O [endoplasmic reticulum lumen] [endoplasmic reticulum lumen] => SO4(2-) [endoplasmic reticulum lumen] [endoplasmic reticulum lumen] + steroid [endoplasmic reticulum lumen] [endoplasmic reticulum lumen]
   catalyst: active STS dimer [endoplasmic reticulum membrane] [endoplasmic reticulum membrane]
   Reactome R-SPO-1606839, GO:0004773, EC 3.1.6.2
   This event has been computationally inferred from an event that has been demonstrated in another species.The inference is based on the homology mapping from PANTHER. Briefly, reactions for which all involved PhysicalEntities (in input, output and catalyst) have a mapped orthologue/paralogue (for complexes at least 75% of components must have a mapping) are inferred to the other species. High level events are also inferred for these events to allow for easier navigation.More details and caveats of the event inference in Reactome. For details on PANTHER see also: http://www.pantherdb.org/about.jsp
2. HSD17B2 oxidises estradiol (EST17b) to estrone (E1): NADP+ [cytosol] [cytosol] + EST17b [cytosol] [cytosol] => H+ [cytosol] [cytosol] + NADPH [cytosol] [cytosol] + E1 [cytosol] [cytosol]
   catalyst: HSD17B2 [endoplasmic reticulum membrane] [endoplasmic reticulum membrane]
   Reactome R-SPO-8862137, GO:0004303, EC 1.1.1.62
   This event has been computationally inferred from an event that has been demonstrated in another species.The inference is based on the homology mapping from PANTHER. Briefly, reactions for which all involved PhysicalEntities (in input, output and catalyst) have a mapped orthologue/paralogue (for complexes at least 75% of components must have a mapping) are inferred to the other species. High level events are also inferred for these events to allow for easier navigation.More details and caveats of the event inference in Reactome. For details on PANTHER see also: http://www.pantherdb.org/about.jsp
3. PI is phosphorylated to PI4P by PI4KA/2A/2B at the Golgi membrane: ATP [cytosol] [cytosol] + PI [Golgi membrane] [Golgi membrane] => ADP [cytosol] [cytosol] + PI4P [Golgi membrane] [Golgi membrane]
   catalyst: PI4KA/2A/2B [cytosol] [cytosol]
   Reactome R-SPO-1676185, GO:0004430, EC 2.7.1.67
   This event has been computationally inferred from an event that has been demonstrated in another species.The inference is based on the homology mapping from PANTHER. Briefly, reactions for which all involved PhysicalEntities (in input, output and catalyst) have a mapped orthologue/paralogue (for complexes at least 75% of components must have a mapping) are inferred to the other species. High level events are also inferred for these events to allow for easier navigation.More details and caveats of the event inference in Reactome. For details on PANTHER see also: http://www.pantherdb.org/about.jsp
4. SPHK2 phosphorylates sphingoid: ATP [cytosol] [cytosol] + SPG [cytosol] [cytosol] => S1P [cytoplasm] [cytoplasm] + ADP [cytosol] [cytosol] + H+ [cytosol] [cytosol]
   catalyst: Homologues of SPHK2 [cytosol] [cytosol]
   inhibitor: SPHK2:SPHK2 inhibitors [cytosol] [cytosol]
   Reactome R-SPO-9695949, GO:0001727
   This event has been computationally inferred from an event that has been demonstrated in another species.The inference is based on the homology mapping from PANTHER. Briefly, reactions for which all involved PhysicalEntities (in input, output and catalyst) have a mapped orthologue/paralogue (for complexes at least 75% of components must have a mapping) are inferred to the other species. High level events are also inferred for these events to allow for easier navigation.More details and caveats of the event inference in Reactome. For details on PANTHER see also: http://www.pantherdb.org/about.jsp
5. M6PR transports activated ARSA to the lysosome: active ARSA:Ca2+ [endoplasmic reticulum lumen] [endoplasmic reticulum lumen] => active ARSA:Ca2+ [lysosomal lumen] [lysosomal lumen]
   catalyst: M6PR [transport vesicle] [transport vesicle]
   Reactome R-SPO-2248891, GO:0038024
   This event has been computationally inferred from an event that has been demonstrated in another species.The inference is based on the homology mapping from PANTHER. Briefly, reactions for which all involved PhysicalEntities (in input, output and catalyst) have a mapped orthologue/paralogue (for complexes at least 75% of components must have a mapping) are inferred to the other species. High level events are also inferred for these events to allow for easier navigation.More details and caveats of the event inference in Reactome. For details on PANTHER see also: http://www.pantherdb.org/about.jsp
6. PC is hydrolyzed to PA and choline by PLD1/2: PC [endoplasmic reticulum membrane] [endoplasmic reticulum membrane] + H2O [cytosol] [cytosol] => PA [endoplasmic reticulum membrane] [endoplasmic reticulum membrane] + Cho [cytosol] [cytosol]
   catalyst: pld1 [endoplasmic reticulum membrane] [endoplasmic reticulum membrane]
   Reactome R-SPO-1483182, GO:0004630, EC 3.1.4.4
   This event has been computationally inferred from an event that has been demonstrated in another species.The inference is based on the homology mapping from PANTHER. Briefly, reactions for which all involved PhysicalEntities (in input, output and catalyst) have a mapped orthologue/paralogue (for complexes at least 75% of components must have a mapping) are inferred to the other species. High level events are also inferred for these events to allow for easier navigation.More details and caveats of the event inference in Reactome. For details on PANTHER see also: http://www.pantherdb.org/about.jsp
7. PI(3,4)P2 is dephosphorylated to PI4P by TPTE2 at the Golgi membrane: PI(3,4)P2 [Golgi membrane] [Golgi membrane] + H2O [cytosol] [cytosol] => PI4P [Golgi membrane] [Golgi membrane] + Pi [cytosol] [cytosol]
   catalyst: ptn1 [Golgi membrane] [Golgi membrane]
   Reactome R-SPO-1676204, GO:0051800
   This event has been computationally inferred from an event that has been demonstrated in another species.The inference is based on the homology mapping from PANTHER. Briefly, reactions for which all involved PhysicalEntities (in input, output and catalyst) have a mapped orthologue/paralogue (for complexes at least 75% of components must have a mapping) are inferred to the other species. High level events are also inferred for these events to allow for easier navigation.More details and caveats of the event inference in Reactome. For details on PANTHER see also: http://www.pantherdb.org/about.jsp